Shiga Toxin 1
Homo sapiens, Comparative Toxicogenomics Database, MeSH D022622

Shiga Toxin 1 results in increased expression of mRNA:
- CXCL8 (PMID 18599499)

Shiga Toxin 1 results in increased expression of protein:
- CXCL8 (PMID 18599499)

Interactions in context:
- [AGT protein modified form co-treated with TNF protein co-treated with Shiga Toxin 1] results in increased expression of AGTR1 mRNA (PMID 18060435)
- [AGT protein modified form co-treated with TNF protein co-treated with Shiga Toxin 1] results in increased expression of F3 mRNA (PMID 18060435)
- AGT protein modified form promotes the reaction [[Shiga Toxin 1 co-treated with TNF protein] results in increased activity of F3 protein] (PMID 18060435)
- Losartan inhibits the reaction [AGT protein modified form promotes the reaction [[Shiga Toxin 1 co-treated with TNF protein] results in increased activity of F3 protein]] (PMID 18060435)
- [TNF protein co-treated with Shiga Toxin 1] results in increased expression of AGTR1 mRNA (PMID 18060435)
- EIF2AK2 protein affects the reaction [Shiga Toxin 1 results in increased expression of CXCL8 mRNA] (PMID 18599499)
- EIF2AK2 protein affects the reaction [Shiga Toxin 1 results in increased expression of CXCL8 protein] (PMID 18599499)
- GW 506033X inhibits the reaction [Shiga Toxin 1 results in increased expression of CXCL8 mRNA] (PMID 18599499)
- GW 506033X inhibits the reaction [Shiga Toxin 1 results in increased expression of CXCL8 protein] (PMID 18599499)
- Enalapril inhibits the reaction [[Shiga Toxin 1 co-treated with TNF protein] results in increased activity of F3 protein] (PMID 18060435)
- Losartan inhibits the reaction [[Shiga Toxin 1 co-treated with TNF protein] results in increased activity of F3 protein] (PMID 18060435)
- [Shiga Toxin 1 co-treated with TNF protein] results in increased activity of F3 protein (PMID 18060435)

Effects on cell and tissue processes:
- Cyclosporine inhibits the reaction [Shiga Toxin 1 results in increased positive regulation of cell death], in Astrocytes, Cell Line, Tumor (PMID 14662772)
- Cyclosporine inhibits the reaction [Shiga Toxin 1 results in increased positive regulation of cell death], in Larynx, Epithelial Cells, Cell Line, Tumor (PMID 14662772)
- Cyclosporine inhibits the reaction [Shiga Toxin 1 results in increased positive regulation of cell death], in Meninges, Cell Line, Tumor (PMID 14662772)
- Cyclosporine inhibits the reaction [Shiga Toxin 1 results in increased positive regulation of cell death], in B-Lymphocytes, Cell Line, Tumor (PMID 14662772)
- Ketoconazole inhibits the reaction [Shiga Toxin 1 results in increased positive regulation of cell death], in Astrocytes, Cell Line, Tumor (PMID 14662772)
- Ketoconazole inhibits the reaction [Shiga Toxin 1 results in increased positive regulation of cell death], in Larynx, Epithelial Cells, Cell Line, Tumor (PMID 14662772)
- Ketoconazole inhibits the reaction [Shiga Toxin 1 results in increased positive regulation of cell death], in Meninges, Cell Line, Tumor (PMID 14662772)
- Ketoconazole inhibits the reaction [Shiga Toxin 1 results in increased positive regulation of cell death], in B-Lymphocytes, Cell Line, Tumor (PMID 14662772)
- Ketoconazole inhibits the reaction [Shiga Toxin 1 results in increased positive regulation of cell death], in Ovary, Cell Line, Tumor (PMID 14662772)
- Ketoconazole inhibits the reaction [Shiga Toxin 1 results in increased positive regulation of cell death], in Urinary Bladder, Cell Line, Tumor (PMID 14662772)
- Shiga Toxin 1 results in increased positive regulation of cell death, in Astrocytes, Cell Line, Tumor (PMID 14662772)
- Shiga Toxin 1 results in increased positive regulation of cell death, in Larynx, Epithelial Cells, Cell Line, Tumor (PMID 14662772)
- Shiga Toxin 1 results in increased positive regulation of cell death, in Meninges, Cell Line, Tumor (PMID 14662772)
- Shiga Toxin 1 results in increased positive regulation of cell death, in B-Lymphocytes, Cell Line, Tumor (PMID 14662772)
- Shiga Toxin 1 results in increased positive regulation of cell death, in Ovary, Cell Line, Tumor (PMID 14662772)
- Shiga Toxin 1 results in increased positive regulation of cell death, in Urinary Bladder, Cell Line, Tumor (PMID 14662772)
- Shiga Toxin 1 results in increased positive regulation of cell death, in HeLa Cells (PMID 14662772)
